ZFP69B
Organism: Homo sapiens
Identifier: Q9UJL9
Protein name: Zinc finger protein 69 homolog B

Regulation collected from pathway and interaction resources:
TRIM28 (Transcription intermediary factor 1-beta) regulates transcription of ZFP69B [PAZAR; PMID 17542650]

Intercellular roles and location: intracellular